Pathway figure: Endosomal sorting and trafficking, the retromer complex and neurodegeneration
Paper: Endosomal sorting and trafficking, the retromer complex and neurodegeneration. Alana N. Vagnozzi, et al. Mol Psychiatry. 2019 Jun;24(6):857-868. PMC6378136, F2
Text mining of the figure suggests these Homo sapiens genes: VPS35, APP, BACE1

Caption: Here we present two ways in which retromer has been linked to Parkinson’s disease (PD). 1) A mutation in VPS35, the p.D620N mutation, occurs in around 1% of familial autosomal inherited PD. Mutated VPS35 causes endosomes to enlarge and mislocalize to the nucleus. 2) Alpha-synuclein is normally degraded by lysosomal protease cathepsin , a known cargo of the CIMPR receptor involved in retromer-mediated trafficking. Precursor cathepsin D is synthesized in the ER and then transported to the Golgi, where it binds to cathepsin D. At the endosome, cathepsin D releases from CIMPR and is targeted to the lysosome in its mature form, while CIMPR recycles back to the Golgi. A dysfunction in the retromer complex causes improper or inefficient binding of CIMPR to cathepsin D, thereby reducing the degradation of alpha synuclein in the lysosome. This allows for the generation of accumulated alpha synuclein and eventual Lewy Body aggregates. B. Retromer-mediated sorting of APP in Alzheimer’s disease. Amyloid precursor protein (APP) is normally transported to the Golgi and ultimately targeted to the plasma membrane via the secretory pathway. Upon cell internalization, APP is cleaved sequentially by alpha secretase and gamma secretase in the endosome, then trafficked to the Golgi via the retromer and its binding partner, SORLA. This is known as the non-amyloidogenic pathway. In amyloidogenic or pathological conditions, BACE1, a known retromer cargo recycled between endosome and Golgi, cleaves APP at the endosome prior to gamma secretase cleavage. If retromer dysfunction occurs, BACE1 and APP are improperly recycled, allowing residual APP to remain in the endosome and increasing APP processing via BACE1. This leads to generation of toxic amyloid beta fragments (Aβ, AICD) and eventual amyloid plaques.
